Type: synthetic organic

Targets:
1. bromodomain and PHD finger containing 1 [BRPF1] (binding; pIC50 5.0; human; PMID 25408830)
2. bromodomain containing 4 [BRD4] (inhibitor, inhibition; pIC50 4.1; human; PMID 25408830)

Ligand: compound 1 [PMID: 25408830]